Reaction class: C1b-C1x:C5a+*-*+C1z:C5a-C5x; C1b-C1y:*-C1z:C5a+C5a-C5x+C8y; C1b-C8x:*-*:C5a+C8y-C8y+C8y; C1b-C8y:*-C8y:C5a+C5a-C5x+C8y; C5a-C1z:*-C1x:C1a+C1b+O5a-C1a+C1x+O1a; C5a-C1z:*-C1y:C1b+C1b+O5a-C1x+C1x+O1a; C5a-C8y:*-*:C1b+C8y+O5a-C8y+C8y+O1a; C5a-C8y:O5a+*-*+C8y:C1b+C1b-C1y+C8x
KEGG reaction class RC02513 (atom-type changes at the reaction centre, the different atoms and the matched atoms)

[Substrate-product pairs]
- 7,9,12-Decaketide intermediate 3 / UWM6

[Reactions]
- 7,9,12-Decaketide intermediate 3 <=> UWM6 (R09340)
